Tumor’s interaction with its solid microenvironment
Killing Me Softly—Future Challenges in Apoptosis Research. Mike-Andrew Westhoff, et al. Int J Mol Sci. 2014 Mar;15(3):3746-3767. PMC3975365, F2

The tumor’s interaction with its solid microenvironment. Three of the five common forms of adhesions are depicted here and their role in cell death prevention is highlighted (expanded from []): (1) Gap junctions, aqueous channels consisting of connexins, through which ions and small molecules can be exchanged between adjacent cells. Generally, they are considered more in terms of cell-cell communication rather than cell-cell adhesion, however, we previously showed both that gap junctions contribute to glioblastoma cell-cell adhesion and, by diluting the apoptotic signal, reduce cell death []; (2) Adherens junctions are not only contacts between cells, but also anchorage points to the cytoskeleton. They consist of plasma membrane spanning cadherins and adjacent cadherin interactions on the plasma membrane lead to the formation of a zipper-like structure which provides a strong adhesive link between cells. In addition, components of the adherens junctions not only mediate cell-cell adhesions, but are also involved in the regulation of signaling cascades, in particular the Wnt pathway; (3) Focal adhesions are links between the extracellular matrix and the actin cytoskeleton. Their dynamic regulation plays an important role in cell motility, while there are also sites of origin for (a) intracellular survival signals and (b) extracellular cues for microenvironment remodeling. As example, we show in detail two survival pathways that are activated by adherens junctions and focal adhesions, the Raf/MEK/ERK pathway and the PI3-K/Akt signaling cascade (see ). Note that (−) indicates reduced, while (+) stands for increased protein activity. Not shown are desmosomes, which act as tethering points for intermediate filaments, and tight junctions, which form a boundary between apical and basal domains of the plasma membrane. While the former are usually exclusively discussed in terms of reduced expression during metastasis [], the role of tight junctions is more controversial, as its components either found to be up- or down-regulated in cancers []. Of note, PTEN, the negative regulator of PI3-K/Akt signaling also regulates tight junctions [].

Text mining of the figure suggests these Homo sapiens genes: BAD, CTNNB1, GRB2, SRC
